Cholesterol metabolism - Homo sapiens (human)
KEGG pathway hsa04979
Organism: Homo sapiens (human) (Eukaryotes > Animals > Mammals > Primates)
Class: Organismal Systems > Digestive system

Cholesterol is an essential component of mammalian cell membranes as well as a precursor of bile acids, vitamin D and steroid hormones. Cholesterol homeostasis in humans is regulated by well-balanced mechanisms of intestinal uptake, endogenous synthesis, transport in lipoprotein particles, and biliary excretion. Its abnormal metabolism can lead to increased risk for various endocrine disorders and cardiovascular diseases.

Interactions and regulation:
* Key: -> activation, -| inhibition, => induced expression, =| repressed expression, --- binding, -+- dissociation, ..> indirect effect, -/- lost interaction, ... state change.
* APOC2 -> LPL
* ABCA1 --- APOA1
* APOA1 -> LCAT
* APOC1 -> LCAT
* APOH -> LPL
* ANGPTL8 -> ANGPTL3/ANGPTL4
* ANGPTL3/ANGPTL4 -| LPL
* APOA1 --- ABCA1
* APOC1 -| CETP
* APOB --- SORT1; LDLR
* PCSK9 -| LDLR (binding/association)
* LDLRAP1 --- LDLR
* APOE --- LRP1/LRP2
* LRPAP1 -| LRP1/LRP2
* MYLIP ubiquitinates LDLR
* STARD3 --- VAPB/VAPA
* NPC1 --- OSBPL5
* STARD3 --- VDAC1/VDAC2/VDAC3
* VDAC1/VDAC2/VDAC3 --- TSPO
* TSPO --- VDAC1/VDAC2/VDAC3
* VDAC1/VDAC2/VDAC3 --- STAR
* CIDEB --- APOB
* SORT1 --- APOB

Genes:
* NPC2 (10577): NPC intracellular cholesterol transporter 2 [K13443]
* CETP (1071): cholesteryl ester transfer protein [K16835]
* STARD3 (10948): StAR related lipid transfer domain containing 3 [K22291]
* OSBPL5 (114879): oxysterol binding protein like 5 [K20464]
* CYP7A1 (1581): cytochrome P450 family 7 subfamily A member 1 [K00489; EC 1.14.14.23]
* CYP27A1 (1593): cytochrome P450 family 27 subfamily A member 1 [K00488; EC 1.14.15.15]
* ABCA1 (19): ATP binding cassette subfamily A member 1 [K05641]
* PCSK9 (255738): proprotein convertase subtilisin/kexin type 9 [K13050; EC 3.4.21.-]
* LDLRAP1 (26119): low density lipoprotein receptor adaptor protein 1 [K12474]
* CIDEB (27141): cell death inducing DFFA like effector b [K25914]
* ANGPTL3 (27329): angiopoietin like 3 [K22288]
* MYLIP (29116): myosin regulatory light chain interacting protein [K10637; EC 2.3.2.27]
* APOA1 (335): apolipoprotein A1 [K08757]
* APOA2 (336): apolipoprotein A2 [K08758]
* APOA4 (337): apolipoprotein A4 [K08760]
* APOB (338): apolipoprotein B [K14462]
* APOC1 (341): apolipoprotein C1 [K22286]
* APOC2 (344): apolipoprotein C2 [K22287]
* APOC3 (345): apolipoprotein C3 [K08759]
* APOE (348): apolipoprotein E [K04524]
* APOH (350): apolipoprotein H [K17305]
* LCAT (3931): lecithin-cholesterol acyltransferase [K00650; EC 2.3.1.43]
* LDLR (3949): low density lipoprotein receptor [K12473]
* LIPA (3988): lipase A, lysosomal acid type [K01052; EC 3.1.1.13]
* LIPC (3990): lipase C, hepatic type [K22283; EC 3.1.1.3]
* LPA (4018): lipoprotein(a) [K09644; EC 3.4.21.-]
* LPL (4023): lipoprotein lipase [K01059; EC 3.1.1.34]
* LRP1 (4035): LDL receptor related protein 1 [K04550]
* LRP2 (4036): LDL receptor related protein 2 [K06233]
* LRPAP1 (4043): LDL receptor related protein associated protein 1 [K22290]
* NPC1 (4864): NPC intracellular cholesterol transporter 1 [K12385]
* ANGPTL4 (51129): angiopoietin like 4 [K08767]
* PLTP (5360): phospholipid transfer protein [K08761]
* ANGPTL8 (55908): angiopoietin like 8 [K22289]
* NCEH1 (57552): neutral cholesterol ester hydrolase 1 [K14349; EC 3.1.1.-]
* SORT1 (6272): sortilin 1 [K12388]
* ABCG5 (64240): ATP binding cassette subfamily G member 5 [K05683]
* ABCG8 (64241): ATP binding cassette subfamily G member 8 [K05684]
* SOAT1 (6646): sterol O-acyltransferase 1 [K00637; EC 2.3.1.26]
* STAR (6770): steroidogenic acute regulatory protein [K16931]
* TSPO (706): translocator protein [K05770]
* VDAC1 (7416): voltage dependent anion channel 1 [K05862]
* VDAC2 (7417): voltage dependent anion channel 2 [K15040]
* VDAC3 (7419): voltage dependent anion channel 3 [K15041]
* STARD3NL (83930): STARD3 N-terminal like [K28800]
* SOAT2 (8435): sterol O-acyltransferase 2 [K00637; EC 2.3.1.26]
* ABCB11 (8647): ATP binding cassette subfamily B member 11 [K05664]
* VAPB (9217): VAMP associated protein B and C [K10707]
* VAPA (9218): VAMP associated protein A [K06096]
* LIPG (9388): lipase G, endothelial type [K22284; EC 3.1.1.3]
* CD36 (948): CD36 molecule (CD36 blood group) [K06259]
* SCARB1 (949): scavenger receptor class B member 1 [K13885]

Compounds on the reference map, across all species:
Fatty acid; Cholesterol; Triacylglycerol; Phospholipid; Glycocholate; Cholesterol ester; Taurocholate; Taurochenodeoxycholate; Glycochenodeoxycholate; Cholest-5-ene-3beta,26-diol

Network elements:
* Vesicular uptake of lipoproteins (N00332): APOB -> LDLR == LDLRAP1
* PCSK9-mediated LDLR degradation (N00336): PCSK9 -| LDLR

Drugs:
* Melinamide (JAN); Dextran sulfate sodium (JAN); Avasimibe (USAN/INN); Dextran sulfate sodium sulfur 5 (JP18); Cetaben sodium (USAN); Eldacimibe (USAN/INN); Lecimibide (USAN); Ibrolipim (USAN/INN); Elastase ES; Omega-3-acid ethyl esters (USP); Torcetrapib (USAN/INN); Alirocumab (USAN); Sebelipase alfa (USAN); Evolocumab (USAN/INN); Bococizumab (USAN/INN); Frovocimab (USAN/INN); Volanesorsen (USAN/INN); Volanesorsen sodium (USAN); Evinacumab (USAN/INN); Inclisiran (USAN/INN); Inclisiran sodium (JAN); Muvalaplin (USAN); Sudotaxel zendusortide (USAN/INN); Zendusortide (USAN/INN); Obicetrapib (USAN/INN); Obicetrapib calcium (USAN)

Related pathways:
* Steroid biosynthesis; Primary bile acid biosynthesis; Terpenoid backbone biosynthesis; Fat digestion and absorption; Bile secretion

References:
* Paththinige CS et al. Genetic determinants of inherited susceptibility to hypercholesterolemia - a comprehensive literature review. Lipids Health Dis 16:103 (2017) doi:10.1186/s12944-017-0488-4
* Oldoni F et al. Mendelian disorders of high-density lipoprotein metabolism. Circ Res 114:124-42 (2014) doi:10.1161/CIRCRESAHA.113.300634
* Lusis AJ et al. Genetic basis of atherosclerosis: part I: new genes and pathways. Circulation 110:1868-73 (2004) doi:10.1161/01.CIR.0000143041.58692.CC
* Wasan KM et al. Impact of lipoproteins on the biological activity and disposition of hydrophobic drugs: implications for drug discovery. Nat Rev Drug Discov 7:84-99 (2008) doi:10.1038/nrd2353
* Ikonen E. Cellular cholesterol trafficking and compartmentalization. Nat Rev Mol Cell Biol 9:125-38 (2008) doi:10.1038/nrm2336
* Vaziri ND. HDL abnormalities in nephrotic syndrome and chronic kidney disease. Nat Rev Nephrol 12:37-47 (2016) doi:10.1038/nrneph.2015.180
* Kingwell BA et al. HDL-targeted therapies: progress, failures and future. Nat Rev Drug Discov 13:445-64 (2014) doi:10.1038/nrd4279
* Do RQ et al. Evolving targets for lipid-modifying therapy. EMBO Mol Med 6:1215-30 (2014) doi:10.15252/emmm.201404000
* Feingold KR and Grunfeld C. Introduction to Lipids and Lipoproteins Endotext (2000)
* Sacks FM. The crucial roles of apolipoproteins E and C-III in apoB lipoprotein metabolism in normolipidemia and hypertriglyceridemia. Curr Opin Lipidol 26:56-63 (2015) doi:10.1097/MOL.0000000000000146
* Yasuda T et al. Update on the role of endothelial lipase in high-density lipoprotein metabolism, reverse cholesterol transport, and atherosclerosis. Circ J 74:2263-70 (2010) doi:10.1253/circj.CJ-10-0934
* Wang S and Smith JD. ABCA1 and nascent HDL biogenesis. Biofactors 40:547-54 (2014) doi:10.1002/biof.1187
* Hassan M. ANGPLT3: A novel modulator of lipid metabolism. Glob Cardiol Sci Pract 2017:e201706 (2017) doi:10.21542/gcsp.2017.6
* Dijk W and Kersten S. Regulation of lipoprotein lipase by Angptl4. Trends Endocrinol Metab 25:146-55 (2014) doi:10.1016/j.tem.2013.12.005
* Huuskonen J et al. The impact of phospholipid transfer protein (PLTP) on HDL metabolism. Atherosclerosis 155:269-81 (2001) doi:10.1016/S0021-9150(01)00447-6
* Shinkai H. Cholesteryl ester transfer-protein modulator and inhibitors and their potential for the treatment of cardiovascular diseases. Vasc Health Risk Manag 8:323-31 (2012) doi:10.2147/VHRM.S25238
* Norata GD et al. Apolipoprotein C-III: From Pathophysiology to Pharmacology. Trends Pharmacol Sci 36:675-87 (2015) doi:10.1016/j.tips.2015.07.001
* Zhong LY et al. Sortilin: A novel regulator in lipid metabolism and atherogenesis. Clin Chim Acta 460:11-7 (2016) doi:10.1016/j.cca.2016.06.013
* Sorrentino V and Zelcer N. Post-transcriptional regulation of lipoprotein receptors by the E3-ubiquitin ligase inducible degrader of the low-density lipoprotein receptor. Curr Opin Lipidol 23:213-9 (2012) doi:10.1097/MOL.0b013e3283532947
* Jiang W and Song BL. Ubiquitin ligases in cholesterol metabolism. Diabetes Metab J 38:171-80 (2014) doi:10.4093/dmj.2014.38.3.171
* Lambert G et al. The PCSK9 decade. J Lipid Res 53:2515-24 (2012) doi:10.1194/jlr.R026658
* Graham A and Allen AM. Mitochondrial function and regulation of macrophage sterol metabolism and inflammatory responses. World J Cardiol 7:277-86 (2015) doi:10.4330/wjc.v7.i5.277
* Elustondo P et al. Mitochondrial cholesterol import. Biochim Biophys Acta 1862:90-101 (2017) doi:10.1016/j.bbalip.2016.08.012
* Raiborg C et al. ER-endosome contact sites: molecular compositions and functions. EMBO J 34:1848-58 (2015) doi:10.15252/embj.201591481
* van der Kant R and Neefjes J. Small regulators, major consequences - Ca(2)(+) and cholesterol at the endosome-ER interface. J Cell Sci 127:929-38 (2014) doi:10.1242/jcs.137539
* Kjolby M et al. Sort1, encoded by the cardiovascular risk locus 1p13.3, is a regulator of hepatic lipoprotein export. Cell Metab 12:213-23 (2010) doi:10.1016/j.cmet.2010.08.006
